Pathway figure: Relationship between stress, proteolysis, and VEGF-mediated angiogenesis
Paper: Metalloproteinases in Ovarian Cancer. Preston Carey, et al. Int J Mol Sci. 2021 Apr;22(7):3403. PMC8036623, F3
Automatic matches of the figure's words to Homo sapiens gene names (unchecked): MMP14, MMP2, VEGFD, VEGFB, PGF, VEGFA, VEGFC, MMP9

Caption: Relationship between stress, proteolysis, and VEGF-mediated angiogenesis. Stress induces expression of norepinephrine (NE), epinephrine (EP), and isoproterenol (Iso) []. NE activates β-adrenergic receptors, which activates the cyclic AMP (cAMP)- protein kinase A signaling pathway []. This pathway leads to an upregulation of VEGF as well as MMPs, such as MMP-2 and MMP-9 []. Other proteases such as MT1-MMP and uPA are upregulated by NE as well, also leading to pro-tumor effects which can be mitigated by CMT-3 [,]. EP and Iso have been shown to upregulate VEGF expression as well [].
